Tipepidine hibenzate (JP19)
KEGG drug D01495
Also called: Asverin (TN)

Properties
  Formula: C15H17NS2. C14H10O4
  Exact mass: 517.1382
  Mol weight: 517.66

Efficacy
  Antitussive, Expectorant

Classification
  Anatomical Therapeutic Chemical (ATC) classification > R RESPIRATORY SYSTEM > R05 COUGH AND COLD PREPARATIONS > R05D COUGH SUPPRESSANTS, EXCL. COMBINATIONS WITH EXPECTORANTS > R05DB Other cough suppressants > R05DB24 Tipepidine
  Therapeutic category of drugs in Japan > 2  Agents affecting individual organs > 22  Respiratory organ agents > 224  Antitussives and expectorants > 2249  Others
  Classification of Japanese OTC drugs > Agents for respiratory organs > 26 Antitussives and expectorants
  Risk category of Japanese OTC drugs > Second-class OTC drugs > Inorganic and organic chemicals > Tipepidine
  Drugs listed in the Japanese Pharmacopoeia > Chemicals

Comment
  Therapeutic category: 2249
  ATC code: R05DB24
  Chemical structure group: DG01092
  Product (DG01092): D01495<JP>

Cross-references
  CAS: 31139-87-4
  PubChem: 7848558
  ChEBI: 32231
  LigandBox: D01495
  J-GLOBAL: J265.314A
